Druggable Targets in the Rho pathway and their promise for therapeutic control of blood pressure
Druggable Targets in the Rho pathway and their promise for therapeutic control of blood pressure. Rachel A. Dee, et al. Pharmacol Ther. ;193:121-134. PMC7235948, F1

In addition to Ca2+− dependent activation of MLCK (not shown here), vasoconstrictors such as All, PE, and ET-1 stimulate G-protein signaling in SMC via GPCRs. G-proteins influence the activity of RhoA by activating GEFs, which facilitate the dissociation of GDP from RhoA, allowing GTP to bind. This activation is balanced by GAPs, which increase the efficiency of GTP hydrolysis. When RhoA is in its active, GTP-bound form, it’s able to interact with any of it’s downstream effectors, such as ROCK and mDia. ROCK inhibits MLCP, allowing for prolonged phosphorylation of MLC and enhanced SMC contraction, increased vascular resistance, and increased blood pressure. Simultaneously, mDia and ROCK promote the polymerization of F-actin from G-actin, releasing G-actin bound MRTF. Free MRTF translocates to the nucleus where it induces SRF-dependent transcription of contractile genes. These concurrency of these latter events further enhance SMC contraction and vascular resistance.
